7-cyano-7-deazaguanine biosynthesis in Hahella chejuensis (strain KCTC 2396)

Class: Purine metabolism

Member: 7-cyano-7-deazaguanine synthase, gene queC (HCH_06642), UniProt Q2S7U9, EC 6.3.4.20
  7-carboxy-7-carbaguanine + NH4(+) + 2 ATP => 7-cyano-7-carbaguanine + 2 AMP + 2 diphosphate + 2 H(+) [RHEA:27982]
  7-carboxy-7-carbaguanine + ATP + H(+) => 7-carboxyadenylyl-7-carbaguanine + diphosphate [RHEA:85175]
  7-carboxyadenylyl-7-carbaguanine + NH4(+) => 7-amido-7-carbaguanine + AMP + 2 H(+) [RHEA:85179]
  7-amido-7-carbaguanine + ATP => 7-iminomethyladenylyl-7-carbaguanine + diphosphate [RHEA:85183]
  7-iminomethyladenylyl-7-carbaguanine => 7-cyano-7-carbaguanine + AMP + H(+) [RHEA:85187]
  Cofactors: Zn(2+)
  Evidence for the pathway: by sequence model
